Phenylacetate: biotransformation pathway (enviPath, EAWAG-BBD)

Phenylacetate is derived from the metabolism of phenylalanine, Z-phenylacetaldoxime, styrene, and many other compounds. Phenylacetate aerobic metabolism in fungi usually proceeds by oxidation to homogentisate ([http://www.ncbi.nlm.nih.gov/pubmed/8919815|Cox et al., 1996]), as shown in the left branch below. In bacteria, this rarely occurs, rather the initial step is ligation with CoA. Pseudomonas putida U uses both pathways; 4-hydroxyphenylacetate is metabolised via oxidation and phenylacetate via ligation with CoA ([http://www.ncbi.nlm.nih.gov/pubmed/8168524|Olivera et al., 1994]). Ligation is followed by epoxide formation, isomerization of the epoxide to an oxepin, and hydrolytic ring cleavage, to eventually produce acetyl-CoA and succinyl-CoA, as shown in the right branch. This pathway is found in 16% of 640 bacteria whose genomes have been sequenced, including Pseudomonas putida and Escherichia coli ([http://www.ncbi.nlm.nih.gov/pubmed/20660314|Teufel et al., 2010]). Under anaerobic conditions, the denitrifying bacterium Thauera aromatica oxidizes phenylacetate to benzoyl-CoA via the intermediates phenylacetyl-CoA and phenylglyoxylate (benzoylformate) ([http://www.ncbi.nlm.nih.gov/pubmed/10336636|Rhee and Fuchs, 1999]). This pathway is shown in the KEGG database.

Transformation steps:
1. Phenylacetate (C1=CC=C(C=C1)CC(=O)[O-]) => 2-Hydroxyphenylacetate (C1=CC(=C(C=C1)O)CC(=O)[O-]); rule bt0011-4163 SMIRKS [H][c:2]1[c:7]([H])[c:6]([H])[c:5]([H])[c:4]([H])[c:8]1!@-[#6:9]>>[#6:9]!@-[c:8]1[c:4]([H])[c:5]([H])[c:6]([H])[c:7]([H])[c:2]1-[#8]([H])
2. Phenylacetate (C1=CC=C(C=C1)CC(=O)[O-]) => Phenylacetyl-CoA (CC(C)(COP(=O)([O-])OP(=O)([O-])OCC1C(C(C(N2C=NC3=C2N=CN=C3N)O1)O)OP(=O)([O-])[O-])C(C(=O)NCCC(=O)NCCSC(=O)CC4=CC=CC=C4)O)
3. 2-Hydroxyphenylacetate (C1=CC(=C(C=C1)O)CC(=O)[O-]) => Homogentisate (C1=C(C=C(CC(=O)[O-])C(=C1)O)O); rule bt0064-3707 SMIRKS [H:10][#8:9]-[c:4]1[c;R1:5][c;R1:6][c:1]([H])[c;R1:7][c;R1:8]1>>[H:10][#8:9]-[c:4]1[c;R1:5][c;R1:6][c:1](-[#8])[c;R1:7][c;R1:8]1
4. Phenylacetyl-CoA (CC(C)(COP(=O)([O-])OP(=O)([O-])OCC1C(C(C(N2C=NC3=C2N=CN=C3N)O1)O)OP(=O)([O-])[O-])C(C(=O)NCCC(=O)NCCSC(=O)CC4=CC=CC=C4)O) => 1,2-Epoxyphenylacetyl-CoA (CC(C)(COP(=O)([O-])OP(=O)([O-])OCC1C(C(C(N2C=NC3=C2N=CN=C3N)O1)O)OP(=O)([O-])[O-])C(C(=O)NCCC(=O)NCCSC(=O)CC45C=CC=CC4O5)O)
5. Homogentisate (C1=C(C=C(CC(=O)[O-])C(=C1)O)O) => 4-Maleylacetoacetate (C(=C/C(=O)[O-])/C(=O)CC(=O)CC(=O)[O-])
6. 1,2-Epoxyphenylacetyl-CoA (CC(C)(COP(=O)([O-])OP(=O)([O-])OCC1C(C(C(N2C=NC3=C2N=CN=C3N)O1)O)OP(=O)([O-])[O-])C(C(=O)NCCC(=O)NCCSC(=O)CC45C=CC=CC4O5)O) => 2-oxepin-2(3H)-ylideneacetyl-CoA (CC(C)(COP(=O)([O-])OP(=O)([O-])OCC1C(C(C(N2C=NC3=C2N=CN=C3N)O1)O)OP(=O)([O-])[O-])C(C(=O)NCCC(=O)NCCSC(=O)/C=C/4\CC=CC=CO4)O)
7. 4-Maleylacetoacetate (C(=C/C(=O)[O-])/C(=O)CC(=O)CC(=O)[O-]) => Fumarylacetoacetate (C(=C\C(=O)[O-])/C(=O)CC(=O)CC(=O)[O-])
8. 2-oxepin-2(3H)-ylideneacetyl-CoA (CC(C)(COP(=O)([O-])OP(=O)([O-])OCC1C(C(C(N2C=NC3=C2N=CN=C3N)O1)O)OP(=O)([O-])[O-])C(C(=O)NCCC(=O)NCCSC(=O)/C=C/4\CC=CC=CO4)O) => 3-Oxo-5,6-dehydrosuberyl-CoA (CC(C)(COP(=O)([O-])OP(=O)([O-])OCC1C(C(C(N2C=NC3=C2N=CN=C3N)O1)O)OP(=O)([O-])[O-])C(C(=O)NCCC(=O)NCCSC(=O)CC(=O)CC=CCC(=O)[O-])O)
9. Fumarylacetoacetate (C(=C\C(=O)[O-])/C(=O)CC(=O)CC(=O)[O-]) => Acetoacetate (CC(=O)CC(=O)[O-])
10. 3-Oxo-5,6-dehydrosuberyl-CoA (CC(C)(COP(=O)([O-])OP(=O)([O-])OCC1C(C(C(N2C=NC3=C2N=CN=C3N)O1)O)OP(=O)([O-])[O-])C(C(=O)NCCC(=O)NCCSC(=O)CC(=O)CC=CCC(=O)[O-])O) => 5-Carboxy-2-pentenoyl-CoA (CC(C)(COP(=O)(O)OP(=O)(O)OCC1C(C(C(N2C=NC3=C2N=CN=C3N)O1)O)OP(=O)(O)O)C(C(=O)NCCC(=O)NCCSC(=O)/C=C/CCC(=O)[O-])O)